Lipid IV(A) biosynthesis in Azoarcus olearius

Class: Glycolipid biosynthesis

Sub-pathway: lipid IV(A) from (3R)-3-hydroxytetradecanoyl-[acyl-carrier-protein] and UDP-N-acetyl-alpha-D-glucosamine
Step 2 of 6: UDP-3-O-acyl-N-acetylglucosamine deacetylase, gene lpxC (azo0890), UniProt A1K3V2, EC 3.5.1.108
  a UDP-3-O-[(3R)-3-hydroxyacyl]-N-acetyl-alpha-D-glucosamine + H2O = a UDP-3-O-[(3R)-3-hydroxyacyl]-alpha-D-glucosamine + acetate [RHEA:67816]
  Cofactors: Zn(2+)
  Function: Catalyzes the hydrolysis of UDP-3-O-myristoyl-N-acetylglucosamine to form UDP-3-O-myristoylglucosamine and acetate, the committed step in lipid A biosynthesis.
  Evidence for the pathway: by sequence model
Step 6 of 6: Tetraacyldisaccharide 4'-kinase, gene lpxK (azo1470), UniProt A1K5I2, EC 2.7.1.130
  a lipid A disaccharide + ATP = a lipid IVA + ADP + H(+) [RHEA:67840]
  Function: Transfers the gamma-phosphate of ATP to the 4'-position of a tetraacyldisaccharide 1-phosphate intermediate (termed DS-1-P) to form tetraacyldisaccharide 1,4'-bis-phosphate (lipid IVA).
  Evidence for the pathway: by sequence model
